ergothioneyl-D-alpha-D-lincosamide (cpd47194) in ModelSEED biochemistry

formula C17H31N4O7S, charge 1, mass 435.514; SMILES C[C@@H](O)[C@@H]([NH3+])[C@H]1O[C@H](Sc2nc(C[C@@H](C(=O)[O-])[N+](C)(C)C)c[nH]2)[C@H](O)[C@@H](O)[C@H]1O; InChIKey MZDFOQLXMBUKGA-KSZMXYAJSA-O

MetaCyc CPD-22829

Formed in:
- Ergothioneine + GDP-D-alpha-D-lincosamide => GDP + H+ + ergothioneyl-D-alpha-D-lincosamide (rxn60114)
Consumed in:
- ergothioneyl-D-alpha-D-lincosamide + (4-propyl-L-prolyl)-[4-propyl-L-proline-carrier protein] <=> H+ + ergothioneyl-N-demethyllincomycin + a holo-[4-propyl-L-proline-carrier protein] (rxn60638)